Reaction: H2O + Benzylpenicillin methyl ester <-> Substituted beta-amino acid (SABIO-RK)

Escherichia coli: beta-lactamase (EC 3.5.2.6), ampC (P00811). Source: Catalytic mechanism of active-site serine beta-lactamases: role of the conserved hydroxy group of the Lys-Thr(Ser)-Gly triad (PMID 8042993).
  - H2O + Benzylpenicillin methyl ester => Substituted beta-amino acid
  - H2O + Benzylpenicillin methyl ester => Substituted beta-amino acid; rate law Michaelis-Menten; recombinant; kcat 43 ± 1 s^-1, kcat/Km(Benzylpenicillin methyl ester) 2.4e+07 ± 1e+06 M^-1 s^-1, Km(Benzylpenicillin methyl ester) 1.75e-06 ± 8e-08 M
Escherichia coli: beta-lactamase (EC 3.5.2.6), TEM-1 (Q6SJ61). Source: Catalytic mechanism of active-site serine beta-lactamases: role of the conserved hydroxy group of the Lys-Thr(Ser)-Gly triad (PMID 8042993).
  - H2O + Benzylpenicillin methyl ester => Substituted beta-amino acid; kcat/Km(Benzylpenicillin methyl ester) 5600 ± 100 M^-1 s^-1
  - H2O + Benzylpenicillin methyl ester => Substituted beta-amino acid